Pathway figure: Supposed mechanism of EVE-induced EMT
Paper: Everolimus-induced epithelial to mesenchymal transition in immortalized human renal proximal tubular epithelial cells: key role of heparanase. Valentina Masola, et al. J Transl Med. 2013;11:292-292. PMC4222256, F8
Automatic matches of the figure's words to Homo sapiens gene names (unchecked): HPSE, RICTOR, PRR5, MLST8, TSC2, TSC1, MTOR, RHEB

Caption: Supposed mechanism of EVE-induced EMT. The treatment with high doses of Everolimus activates the EMT pathway in tubular cells. It is known that mTORC2 complex participates in AKT activation (S473 phosphorylation) and AKT is a central signal pathway in renal EMT. Therefore, high concentrations of EVE, through a massive mTORC1 inhibition, may lead to a down-regulation of S6K and a subsequent hyper-activation of mTORC2 that, sustaining the phosphorylation of AKT at S473, could induce a feedback loop that stimulates PI3K-AKT signaling activating the cellular/molecular machinery leading to renal fibrosis. In particular AKT, once activated, could induce, through the inhibition of GSK3, the nuclear translocation of β-catenin which stimulates the expression of EMT-associated genes.
